Regulatory effects of micro-RNAs (miR) on specific stages of neuronal development
MicroRNAs in brain development and cerebrovascular pathophysiology. Qingyi Ma, et al. Am J Physiol Cell Physiol. 2019 Jul 1;317(1):C3-C19. PMC6689752, Fig. 1

Regulatory effects of micro-RNAs (miR) on specific stages of neuronal development. MiR-9 inhibits neural stem cell (NSC) proliferation and promotes neuronal differentiation by negatively regulating Notch pathway, fibroblast growth factor (FGF) pathway, and transcription factors TLX and basic helix-loop-helix (bHLH). Moreover, Notch signaling pathway contributes to the expression of miR-9, whereas TLX suppresses miR-9 transcription. MiR-124 promotes neuronal differentiation by downregulating polypyrimidine tract-binding protein-1 (PTBP1). On the other hand, PTBP1 also negatively regulates miR-124 levels. MiR-184 suppresses neuronal maturation by downregulation of Numb-like (Numbl). MiR-132 promotes neuronal maturation by inhibition of p250 GTPase-activating protein (p250GAP), whereas miR-134 shows reversed effect in this event by negatively regulating LIM domain kinase-1 (Limk1) or Pumilio2 (Pum2).

Text mining of the figure suggests these Homo sapiens genes: NOTCH2, NOTCH4, NOTCH1, NOTCH3, FGF1, FGF7, FGF8, FGF10, FGF11, FGF12, FGF13, FGF14, FGF23, FGF18, FGF20, FGF22, FGF2, FGF3, FGF4, FGF5, FGF6, FGF9, FGF17, FGF16, FGF19, FGF21, CD46, NUMBL, LIMK1, PUM2, PTBP1
